Pathway figure: Mutant Huntingtin Is Cleared from the Brain via Active Mechanisms in Huntington Disease
Paper: Mutant Huntingtin Is Cleared from the Brain via Active Mechanisms in Huntington Disease. Nicholas S. Caron, et al. J Neurosci. 2021 Jan 27;41(4):780-796. PMC7842749, F8
Possible Homo sapiens genes, matched automatically to the figure's text: HTT, MSN, AQP4

Caption: HTT is cleared from the brain to the CSF by active mechanisms. A, HTT is secreted from neurons in the CNS via a late endosomal/lysosomal secretory pathway. Pharmacological inhibition of nSMase using small-molecule inhibitors, GW4869 in vitro and PDDC in vitro or in vivo, can reduce secretion of HTT. B, Top, Once in the extracellular space, HTT is cleared from the parenchyma by convective bulk CSF flow facilitated by AQP4 water channels localized at astrocyte end-feet. Bottom, Under neurodegenerative conditions, HTT is released from dying neurons into the extracellular space and is cleared by the glymphatic system into the CSF and blood. Medium spiny neuron (MSN).
